Curated chemical-gene interactions, Comparative Toxicogenomics Database
Organism: Danio rerio

The compound results in increased expression of protein:
- cyp1a (PMID 29094189)

Effects on cell and tissue processes:
- [the compound affects larval development] which affects axis specification, in Body Regions (PMID 29094189)
- [the compound affects larval development] which affects caudal fin development, in Body Regions (PMID 29094189)
- the compound affects embryo development, in Embryo, Nonmammalian (PMID 29094189)
- the compound affects larval development, in Body Regions (PMID 29094189)
- the compound affects larval development, in Yolk Sac (PMID 29094189)
- the compound affects larval development, in Jaw (PMID 29094189)
- [the compound affects larval development] which affects pectoral fin development, in Body Regions (PMID 29094189)
- [the compound affects larval development] which affects pericardium development, in Body Regions (PMID 29094189)
- [the compound affects larval development] which affects thigmotaxis, in Body Regions (PMID 29094189)

Compound: dibenzo(a,l)pyrene (MeSH C041517)
